7-deoxyloganin,[reduced NADPH---hemoprotein reductase]:oxygen oxidoreductase (7alpha-hydroxylating)
KEGG reaction R03556

Equation
Deoxyloganin + [Reduced NADPH---hemoprotein reductase] + Oxygen <=> Loganin + [Oxidized NADPH---hemoprotein reductase] + H2O

Compounds
H2O (C00001, H2O)
Oxygen (C00007, O2)
Loganin (C01433, C17H26O10)
[Reduced NADPH---hemoprotein reductase] (C03024)
[Oxidized NADPH---hemoprotein reductase] (C03161)
Deoxyloganin (C06071, C17H26O9)

Substrate-product pairs
Loganin / Deoxyloganin (RC00661)

Pathways
Monoterpenoid biosynthesis (map00902)
Metabolic pathways (map01100)
Biosynthesis of secondary metabolites (map01110)

Enzymes
7-deoxyloganate 7-hydroxylase (EC 1.14.14.85)

Orthologs
7-deoxyloganate 7-hydroxylase (CYP72A224, K23276)

Cross-references
RHEA: 11455
